Data on one enzyme class from the literature (BRENDA)
Reaction: N,N-dimethylglycine + 2 oxidized ferredoxin + H2O = sarcosine + formaldehyde + 2 reduced ferredoxin + 2 H+

Substrates and products:
- N,N-dimethylglycine + 2 oxidized ferredoxin + H2O -> sarcosine + formaldehyde + 2 reduced ferredoxin + 2 H+; Chromohalobacter salexigens, Chromohalobacter salexigens DSM 3043 [Yang 2020]
- sarcosine + 2 oxidized ferredoxin + H2O -> glycine + formaldehyde + 2 reduced ferredoxin + 2 H+; Chromohalobacter salexigens, Chromohalobacter salexigens DSM 3043 [Yang 2020]

Cofactors:
- FAD (noncovalently bound); Chromohalobacter salexigens [Yang 2020]
- NAD+ (prefers NAD+ to NADP+, Km and kcat values are 0.81 mM and 0.20 per sec, respectively); Chromohalobacter salexigens [Yang 2020]
- NADP+ (prefers NAD+ to NADP+, Km and kcat values are 3.21 mM and 0.14 per sec, respectively); Chromohalobacter salexigens [Yang 2020]

Metals and ions:
- neither inhibitory nor activating: Na+, K+, Zn2+, Mn2+, Mg2+, Fe2+, Co2+; Chromohalobacter salexigens [Yang 2020]
- Ca2+ (2 mM, 12% increase in activity); Chromohalobacter salexigens [Yang 2020]

Inhibitors (-):
- EDTA (2 mM, 33% inhibition); Chromohalobacter salexigens [Yang 2020]

KM:
- 14.85 mM for sarcosine (pH 7.5, 60°C); Chromohalobacter salexigens [Yang 2020]
- 8.61 mM for N,N-dimethylglycine (pH 7.5, 60°C); Chromohalobacter salexigens [Yang 2020]

kcat:
- 0.28 s-1 for sarcosine (pH 7.5, 60°C); Chromohalobacter salexigens [Yang 2020]
- 0.31 s-1 for N,N-dimethylglycine (pH 7.5, 60°C); Chromohalobacter salexigens [Yang 2020]

Function:
- physiological function (Proteins DgcA and DgcB are involved in conversion of dimethylglycine to sarcosine); Pseudomonas aeruginosa [Wargo 2008]
- physiological function (a mutant strain lacking DgcA accumulates dimethylglycine and glycine betaine when exposed to choline, resulting in hyperinduction of GbdR-regulated transcripts); Pseudomonas aeruginosa [Fitzsimmons 2011]
- physiological function (under high-salinity conditions, the presence of dimethylglycine inhibits growth of the wild type and induces the production and accumulation of trehalose and glucosylglycerate intracellularly. Exogenous addition of dimethylglycine significantly improves the growth rates of DdhC mutants incubated at 37°C synthetic medium with sarcosine as the sole N source); Chromohalobacter salexigens [Yang 2020]

Expression:
- up-regulated (expression of genes GbcA, DgcA, and SoxA is induced in the presence of choline, glycine betaine, and dimethylglycine. Gene PA5380 is required for this induction); Pseudomonas aeruginosa [Wargo 2008]

Localisation:
- cytosol; Pseudomonas aeruginosa [Fitzsimmons 2011]

Subunits:
- monomer (1 * 79000, SDS-PAGE); Chromohalobacter salexigens [Yang 2020]

pH optimum:
- 7-8; Chromohalobacter salexigens [Yang 2020]

pH range:
- 4-11; Chromohalobacter salexigens [Yang 2020]

Temperature optimum:
- 60 °C; Chromohalobacter salexigens [Yang 2020]

Temperature range:
- 70 °C (64% of maximum activity); Chromohalobacter salexigens [Yang 2020]
- 80 °C (24% of maximum activity); Chromohalobacter salexigens [Yang 2020]

Thermal stability:
- 50 °C (60 min, 36% residual activity); Chromohalobacter salexigens [Yang 2020]

Cloning:
- expression in Escherichia coli; Chromohalobacter salexigens [Yang 2020]

Purification:
- recombinant protein, using Ni2x02-chelating affinity chromatography; Chromohalobacter salexigens [Yang 2020]

Enzyme: EC 1.5.7.3: N,N-dimethylglycine/sarcosine dehydrogenase (ferredoxin).
Class: Oxidoreductases > Acting on the CH-NH group of donors > With an iron-sulfur protein as acceptor
Synonyms: Csal_0990, DdhC, DgcA, PA5398
MetaCyc pathways: glycine betaine degradation III
Protein:
- Pseudomonas aeruginosa [Fitzsimmons 2011, Wargo 2008]
- ddhC (Q1QYW1); Chromohalobacter salexigens, Chromohalobacter salexigens DSM 3043 [Yang 2020]
Names used:
- Csal_0990; Chromohalobacter salexigens [Yang 2020]
- DdhC; Chromohalobacter salexigens [Yang 2020]
- DgcA; Pseudomonas aeruginosa [Fitzsimmons 2011, Wargo 2008]
- PA5398; Pseudomonas aeruginosa [Wargo 2008]

References:
[Fitzsimmons 2011] Fitzsimmons, L.; Flemer Jr., S.; Wurthmann, A.; Deker, P.; Sarkar, I.; Wargo, M. Small-molecule inhibition of choline catabolism in Pseudomonas aeruginosa and other aerobic choline-catabolizing bacteria (2011), Appl. Environ. Microbiol., 77, 4383-4389 .
[Yang 2020] Yang, T.; Shao, Y.; Guo, L.; Meng, X.; Yu, H.; Lu, W. Role of N, N-dimethylglycine and its catabolism to sarcosine in Chromohalobacter salexigens DSM 3043 (2020), Appl. Environ. Microbiol., 86, e01186-20 .
[Wargo 2008] Wargo, M.; Szwergold, B.; Hogan, D. Identification of two gene clusters and a transcriptional regulator required for Pseudomonas aeruginosa glycine betaine catabolism (2008), J. Bacteriol., 190, 2690-2699 .